diethyl phthalate
Daphnia magna, Comparative Toxicogenomics Database, MeSH C007379

Diethyl phthalate results in decreased expression of mRNA:
- HR96, HSC70, NPC1B, VTG2 (PMID 30453266)

Effects on cell and tissue processes:
- diethyl phthalate results in decreased glutathione transferase activity, in Body Regions (PMID 30453266)
- diethyl phthalate results in increased positive regulation of lipid biosynthetic process, in Body Regions (PMID 30453266)
